QKY, putative transmembrane protein QUIRKY (Arabidopsis thaliana)
============================================================

Lipid-related gene in the LIPID MAPS Proteome Database (LMP009971). Gene ID 843811. UniProt B8XCH5.

Synonyms: F25A4.35; F25A4_35; QKY; QUIRKY
Summary: Encodes a putative transmembrane protein carrying four C(2) domains, suggesting that QKY may function in membrane trafficking in a Ca(2+)-dependent fashion. Mutant analysis shows that this gene is involved in organ development.